MED19: pathway-derived functional interactions
Reactome functional interaction network. Organism: Homo sapiens.

- MED19 acts on and is inhibited (-) by [activation, inhibition] TGFB1, TNF, WNT1, WNT10B.
- MED19 inhibits (-) and is acted on by [activation, inhibition, same reaction] CEBPA.
- MED19 is acted on by [expression control] NFYA.
- MED19 is functionally linked, without direction, to [same complex, same reaction, shared input] CREBBP, HELZ2, NCOA1, NCOA2, RXRA.
- MED19 is functionally linked, without direction, to [same complex, same reaction] MED1.
- MED19 is functionally linked, without direction, to [same complex, shared input] EP300, FAM120B, NCOA3, PPARG, PPARGC1A, THRAP3.
- MED19 is functionally linked, without direction, to [same complex] CCNC, CDK19, CDK8, MED10, MED11, MED12, MED13, MED13L, MED14, MED15, MED16, MED17, MED18, MED20, MED21, MED22, MED23, MED24, MED25, MED26, MED27, MED28, MED29, MED30, MED31, MED4, MED6, MED7, MED8, MED9.
- MED19 is functionally linked, without direction, to [same reaction] CARM1, CCND3, CDK4, CEBPB, CHD9, EBF1, NCOA6, PPARA, SMARCD3, TBL1X, TBL1XR1, TGS1.
- MED19 is functionally linked, without direction, to [shared input] FABP4, HDAC3, NCOR1, NCOR2.